Grsf1: innate immunity interactions
Curated in InnateDB. Organism: Mus musculus.

Rarg interacts with Grsf1 (physical association; Grsf1 dna). chromatin immunoprecipitation assay, embryo, PMID 25251699